3,3'-bipyridine-2,2',5,5',6,6'-hexol (cpd24166) in ModelSEED biochemistry

formula C10H6N2O6, charge -2, mass 254.0; SMILES O=c1[nH]c([O-])c(O)cc1-c1cc(O)c([O-])[nH]c1=O; InChIKey NBIHFUSWKJIAKM-UHFFFAOYSA-L

Synonyms: 5-(2,5,6-trihydroxy-6H-pyridin-3-ylidene)-2H-pyridine-2,3,6-triol; nicotine blue leuco form

KEGG C20381; MetaCyc CPD-14082; ChEBI 64999

Consumed in:
- H+ + 3,3'-bipyridine-2,2',5,5',6,6'-hexol + 2 NAD-P-OR-NOP <=> Blue pigment + 2 NADH-P-OR-NOP (rxn23357, EC 1.1.1.-)
- 2 NADP + H+ + 3,3'-bipyridine-2,2',5,5',6,6'-hexol <=> 2 NADPH + Blue pigment (rxn37176, EC 1.1.1.-)
- 2 NAD + H+ + 3,3'-bipyridine-2,2',5,5',6,6'-hexol <=> 2 NADH + Blue pigment (rxn37177, EC 1.1.1.-)
- NAD + 3,3'-bipyridine-2,2',5,5',6,6'-hexol => NADH + Blue pigment (rxn40025, EC 1.1.1.328)
- NADP + 3,3'-bipyridine-2,2',5,5',6,6'-hexol => NADPH + Blue pigment (rxn40026)
- 3,3'-bipyridine-2,2',5,5',6,6'-hexol + NAD-P-OR-NOP <=> Blue pigment + NADH-P-OR-NOP (rxn46574, EC 1.1.1.328)